cyclo(Gln-Trp-Phe-Gly-Leu-Met)
Cavia porcellus, Comparative Toxicogenomics Database, MeSH C073361

Interactions in context:
- cyclo(Gln-Trp-Phe-Gly-Leu-Met) inhibits the reaction [TAC1 protein results in increased secretion of Adenosine Triphosphate] (PMID 20736509)
